MNXR161854: Phospholipid: diacylglycerol acyltransferase (18:1(9Z)/16:0/16:0)

Reaction: 1-16:1(9Z)-2-lysophosphatidylcholine (MNXM1091650) + Triacylglycerol (18:1(9Z)/16:0/16:0) (MNXM1094214) = Phosphatidylcholine(16:1(9Z)/16:0) (MNXM1093734) + 1,2-Diacyl-sn-glycerol (1-(9Z)-octadecenoyl,2-hexadecanoyl, 18:1(9Z)/16:0) (MNXM146745)
Not balanced or not checked.

The same reaction in each source database:
- BiGG PLDAGAT_OLE_PALM_PALM_PC_3_c (Phospholipid: diacylglycerol acyltransferase (18:1(9Z)/16:0/16:0)): 1-16:1(9Z)-2-lysophosphatidylcholine + Triacylglycerol (18:1(9Z)/16:0/16:0) = 1,2-Diacyl-sn-glycerol (1-(9Z)-octadecenoyl,2-hexadecanoyl, 18:1(9Z)/16:0) + Phosphatidylcholine(16:1(9Z)/16:0)
